Model for the cycling of ULK1 protein levels, which modulates the oscillatory mode of the autophagy response during prolonged starvation
ULK1 cycling: The ups and downs of the autophagy response. Yan G. Zhao, et al. J Cell Biol. 2016 Dec 19;215(6):757-759. PMC5166507, Figure 1

Model for the cycling of ULK1 protein levels, which modulates the oscillatory mode of the autophagy response during prolonged starvation. Upon autophagy induction, ULK1 is activated and undergoes autophosphorylation, which triggers autophagosome formation. The activated ULK1 is then ubiquitinated by NEDD4L and targeted to the proteasome for degradation. ULK1 mRNA is gradually increased during starvation. Release of nutrients from autolysosomes after the degradation of sequestrated materials activates mTOR, which promotes de novo ULK1 protein synthesis. The newly synthesized ULK1 is inhibited by mTOR phosphorylation. Reactivation of mTOR also promotes lysosome regeneration from autolysosomes to maintain the lysosome pool for the next round of autophagy. Steps in the autophagy pathway are enclosed within the dashed oval.

Automatic matches of the figure's words to Homo sapiens gene names (unchecked): ULK1, MTOR, NEDD4L
